Caption: In vitro production method of Equol. (1) Single-strain. Under anaerobic fermentation conditions at 37 °C, A. equolifaciens subsp. celatus do03 can convert daidzein into equol through dihydrodaidzein (DHD) [33]. Eggerthella sp. YY7918 can synthesize S-equol using daidzein and DHD as substrates under anaerobic conditions [32]. The strain Mt1B8 can convert daidzein and genistein into equol and 5-hydroxy-equol, respectively, through DHD and dihydrogenistein (DHG) under anaerobic conditions [36]. Under anaerobic conditions, Eggerthella sp. DZE can convert daidzein and genistein into (3S)-equol and 5-hydroxy-equol, respectively [37]. Eggerthella sp. Julong732 can convert DHD into S-equol under anaerobic conditions [38]. (2) Co-culture microorganisms. A mixed culture containing four strains (L. mucosae EPI2, E. faecium EPI1, F. magna EPI3, Veillonella sp. EP) can convert daidzein into equol through the DHD pathway. Moreover, the colonic fermentation products of carbohydrates such as hydrogen, butyrate, and propionate can stimulate the production of equol [34]. DHD, dihydrodaidzein; L, Lactobacillus; E, Enterococcus; F, Finegoldia; A, Adlercreutzia
Paper: In Vivo and In Vitro Mechanisms of Equol Synthesis and Key Influencing Factors: A Critical Review. Tianmeng Zhang, et al. Nutrients. 2025 Nov;17(21). PMC12610683, F3
Pathway figure: In vitro production method of Equol
